# set13

Organism: Schizosaccharomyces pombe
Source: Gene Ontology annotations (PomBase)

Targets (1):
- rpl42 (SPAC15E1.03), 60S ribosomal protein eL42: target of protein-lysine N-methyltransferase activity, direct assay, PMID 20444689

Regulator gene: SPAC688.14, ribosome L32 lysine methyltransferase Set13
